Pathway: selenocysteinyl-tRNA(Sec) biosynthesis
Organism: Bos taurus (Bovine)

Class: Aminoacyl-tRNA biosynthesis

Sub-pathway: L-seryl-tRNA(Sec) from L-serine and tRNA(Sec)
Step 1 of 1: Serine--tRNA ligase, cytoplasmic, gene SARS1, UniProt Q9GMB8, EC 6.1.1.11
  tRNA(Ser) + L-serine + ATP = L-seryl-tRNA(Ser) + AMP + diphosphate + H(+) [RHEA:12292]
  tRNA(Sec) + L-serine + ATP = L-seryl-tRNA(Sec) + AMP + diphosphate + H(+) [RHEA:42580]
  Location: Cytoplasm. Nucleus
  Function: Catalyzes the attachment of serine to tRNA(Ser) in a two-step reaction: serine is first activated by ATP to form Ser-AMP and then transferred to the acceptor end of tRNA(Ser). Is probably also able to aminoacylate tRNA(Sec) with serine, to form the misacylated tRNA L-seryl-tRNA(Sec), which will be further converted into selenocysteinyl-tRNA(Sec). In the nucleus, binds to the VEGFA core promoter and prevents MYC binding and transcriptional activation by MYC. Recruits SIRT2 to the VEGFA promoter, promoting deacetylation of histone H4 at 'Lys-16' (H4K16). Thereby, inhibits the production of VEGFA and sprouting angiogenesis mediated by VEGFA.
Step 1 of 1: Serine--tRNA ligase, mitochondrial, gene SARS2, UniProt Q9N0F3, EC 6.1.1.11
  tRNA(Ser) + L-serine + ATP = L-seryl-tRNA(Ser) + AMP + diphosphate + H(+) [RHEA:12292] PMID:10764807
  tRNA(Sec) + L-serine + ATP = L-seryl-tRNA(Sec) + AMP + diphosphate + H(+) [RHEA:42580] PMID:10764807
  Location: Mitochondrion matrix
  Function: Catalyzes the attachment of serine to tRNA(Ser). Is also probably able to aminoacylate tRNA(Sec) with serine, to form the misacylated tRNA L-seryl-tRNA(Sec), which will be further converted into selenocysteinyl-tRNA(Sec).
